EC 2.1.1.181: 23S rRNA (adenine(1618)-N(6))-methyltransferase

Reaction catalysed:
- adenosine(1618) in 23S rRNA + S-adenosyl-L-methionine = N(6)-methyladenosine(1618) in 23S rRNA + S-adenosyl-L-homocysteine + H(+)
Other names: rRNA large subunit methyltransferase F
Comments:
- The recombinant YbiN protein is able to methylate partially deproteinized 50 S ribosomal subunit, but neither the completely assembled 50 S subunits nor completely deproteinized 23 S rRNA.
- Formerly EC 2.1.1.48.
Class: Transferases (EC 2.-.-.-) > Transferring one-carbon groups (EC 2.1.-.-) > Methyltransferases (EC 2.1.1.-)
Rhea reactions: adenosine(1618) in 23S rRNA + S-adenosyl-L-methionine = N(6)-methyladenosine(1618) in 23S rRNA + S-adenosyl-L-homocysteine + H(+) (RHEA:16497)

Swiss-Prot proteins (124 in 124 organisms):
- Aeromonas hydrophila subsp. hydrophila (strain ATCC 7966 / DSM 30187 / BCRC 13018 / CCUG 14551 / JCM 1027 / KCTC 2358 / NCIMB 9240 / NCTC 8049): rlmF (A0KHV5)
- Aeromonas salmonicida (strain A449): rlmF (A4SKI2)
- Aliivibrio fischeri (strain ATCC 700601 / ES114) (Vibrio fischeri): rlmF (Q5DYC3)
- Aliivibrio fischeri (strain MJ11) (Vibrio fischeri): rlmF (B5EVS5)
- Azotobacter vinelandii (strain DJ / ATCC BAA-1303): rlmF (C1DPF6)
- Bacteroides fragilis (strain ATCC 25285 / DSM 2151 / CCUG 4856 / JCM 11019 / LMG 10263 / NCTC 9343 / Onslow / VPI 2553 / EN-2): rlmF (Q5LBA7)
- Bacteroides fragilis (strain YCH46): rlmF (Q64RQ5)
- Bacteroides thetaiotaomicron (strain ATCC 29148 / DSM 2079 / JCM 5827 / CCUG 10774 / NCTC 10582 / VPI-5482 / E50): rlmF (Q89YP0)
- Christiangramia forsetii (strain DSM 17595 / CGMCC 1.15422 / KT0803) (Gramella forsetii): rlmF (A0M4S0)
- Citrobacter koseri (strain ATCC BAA-895 / CDC 4225-83 / SGSC4696): rlmF (A8AIX5)
- Colwellia psychrerythraea (strain 34H / ATCC BAA-681) (Vibrio psychroerythus): rlmF (Q482M9)
- Cronobacter sakazakii (strain ATCC BAA-894) (Enterobacter sakazakii): rlmF (A7MEZ1)
- Cytophaga hutchinsonii (strain ATCC 33406 / DSM 1761 / CIP 103989 / NBRC 15051 / NCIMB 9469 / D465): rlmF (Q11XA9)
- Dechloromonas aromatica (strain RCB): rlmF (Q47C26)
- Desulfotalea psychrophila (strain LSv54 / DSM 12343): rlmF (Q6ANQ6)
- Ectopseudomonas mendocina (strain ymp) (Pseudomonas mendocina): rlmF (A4XY67)
- Enterobacter sp. (strain 638): rlmF (A4W8E5)
- Escherichia coli (strain 55989 / EAEC): rlmF (B7LC90)
- Escherichia coli (strain ATCC 8739 / DSM 1576 / NBRC 3972 / NCIMB 8545 / WDCM 00012 / Crooks): rlmF (B1IXG1)
- Escherichia coli (strain K12 / DH10B): rlmF (B1X7D7)
- Escherichia coli (strain K12 / MC4100 / BW2952): rlmF (C4ZXX9)
- Escherichia coli (strain K12): rlmF (P75782)
- Escherichia coli (strain SMS-3-5 / SECEC): rlmF (B1LM99)
- Escherichia coli (strain UTI89 / UPEC): rlmF (Q1REB8)
- Escherichia coli O127:H6 (strain E2348/69 / EPEC): rlmF (B7UM03)
- Escherichia coli O139:H28 (strain E24377A / ETEC): rlmF (A7ZJM2)
- Escherichia coli O157:H7: rlmF (Q8X7W6)
- Escherichia coli O157:H7 (strain EC4115 / EHEC): rlmF (B5YS99)
- Escherichia coli O17:K52:H18 (strain UMN026 / ExPEC): rlmF (B7NAA7)
- Escherichia coli O1:K1 / APEC: rlmF (A1A947)
- Escherichia coli O45:K1 (strain S88 / ExPEC): rlmF (B7MGR5)
- Escherichia coli O6:H1 (strain CFT073 / ATCC 700928 / UPEC): rlmF (Q8FJM4)
- Escherichia coli O6:K15:H31 (strain 536 / UPEC): rlmF (Q0TJP1)
- Escherichia coli O7:K1 (strain IAI39 / ExPEC): rlmF (B7NNN9)
- Escherichia coli O8 (strain IAI1): rlmF (B7M782)
- Escherichia coli O81 (strain ED1a): rlmF (B7MQR1)
- Escherichia coli O9:H4 (strain HS): rlmF (A7ZY64)
- Escherichia fergusonii (strain ATCC 35469 / DSM 13698 / CCUG 18766 / IAM 14443 / JCM 21226 / LMG 7866 / NBRC 102419 / NCTC 12128 / CDC 0568-73): rlmF (B7LJV2)
- Flavobacterium johnsoniae (strain ATCC 17061 / DSM 2064 / JCM 8514 / BCRC 14874 / CCUG 350202 / NBRC 14942 / NCIMB 11054 / UW101) (Cytophaga johnsonae): rlmF (A5FHX5)
- Flavobacterium psychrophilum (strain ATCC 49511 / DSM 21280 / CIP 103535 / JIP02/86): rlmF (A6H0G2)
- Klebsiella pneumoniae subsp. pneumoniae (strain ATCC 700721 / MGH 78578): rlmF (A6T6Q1)
- Klebsiella variicola (strain 342) (Klebsiella pneumoniae): rlmF (B5XYT7)
- Marinomonas sp. (strain MWYL1): rlmF (A6W2M9)
- Methylobacillus flagellatus (strain ATCC 51484 / DSM 6875 / VKM B-1610 / KT): rlmF (Q1H501)
- Pectobacterium atrosepticum (strain SCRI 1043 / ATCC BAA-672) (Erwinia carotovora subsp. atroseptica): rlmF (Q6D958)
- Pectobacterium carotovorum subsp. carotovorum (strain PC1): rlmF (C6D8Y7)
- Photobacterium profundum (strain SS9): rlmF (Q6LIW6)
- Pseudoalteromonas atlantica (strain T6c / ATCC BAA-1087): rlmF (Q15VI3)
- Pseudoalteromonas translucida (strain TAC 125): rlmF (Q3IBW7)
- Pseudomonas aeruginosa (strain ATCC 15692 / DSM 22644 / CIP 104116 / JCM 14847 / LMG 12228 / 1C / PRS 101 / PAO1): rlmF (Q9HXG4)
- Pseudomonas aeruginosa (strain LESB58): rlmF (B7UVS7)
- Pseudomonas aeruginosa (strain UCBPP-PA14): rlmF (Q02RZ9)
- Pseudomonas entomophila (strain DSM 28517 / CCUG 61470 / CECT 7985 / L48): rlmF (Q1I5F5)
- Pseudomonas fluorescens (strain ATCC BAA-477 / NRRL B-23932 / Pf-5): rlmF (Q4KHU0)
- Pseudomonas fluorescens (strain Pf0-1): rlmF (Q3KHM8)
- Pseudomonas fluorescens (strain SBW25): rlmF (C3K6G1)
- Pseudomonas paraeruginosa (strain DSM 24068 / PA7) (Pseudomonas aeruginosa (strain PA7)): rlmF (A6V0S3)
- Pseudomonas putida (strain ATCC 47054 / DSM 6125 / CFBP 8728 / NCIMB 11950 / KT2440): rlmF (Q88P77)
- Pseudomonas putida (strain ATCC 700007 / DSM 6899 / JCM 31910 / BCRC 17059 / LMG 24140 / F1): rlmF (A5VZ65)
- Pseudomonas putida (strain GB-1): rlmF (B0KQK4)
- Pseudomonas putida (strain W619): rlmF (B1JBB3)
- Pseudomonas savastanoi pv. phaseolicola (strain 1448A / Race 6) (Pseudomonas syringae pv. phaseolicola (strain 1448A / Race 6)): rlmF (Q48MF3)
- Pseudomonas syringae pv. syringae (strain B728a): rlmF (Q4ZXI1)
- Pseudomonas syringae pv. tomato (strain ATCC BAA-871 / DC3000): rlmF (Q887M4)
- Psychrobacter arcticus (strain DSM 17307 / VKM B-2377 / 273-4): rlmF (Q4FVS6)
- Psychrobacter cryohalolentis (strain ATCC BAA-1226 / DSM 17306 / VKM B-2378 / K5): rlmF (Q1QEW1)
- Psychrobacter sp. (strain PRwf-1): rlmF (A5WBC6)
- Psychromonas ingrahamii (strain DSM 17664 / CCUG 51855 / 37): rlmF (A1SSI8)
- Saccharophagus degradans (strain 2-40 / ATCC 43961 / DSM 17024): rlmF (Q21P11)
- Salmonella agona (strain SL483): rlmF (B5F0A4)
- Salmonella arizonae (strain ATCC BAA-731 / CDC346-86 / RSK2980): rlmF (A9MIS5)
- Salmonella dublin (strain CT_02021853): rlmF (B5FP91)
- Salmonella enteritidis PT4 (strain P125109): rlmF (B5QXT1)
- Salmonella gallinarum (strain 287/91 / NCTC 13346): rlmF (B5R792)
- Salmonella heidelberg (strain SL476): rlmF (B4TC80)
- Salmonella newport (strain SL254): rlmF (B4T083)
- Salmonella paratyphi A (strain AKU_12601): rlmF (B5BC01)
- Salmonella paratyphi A (strain ATCC 9150 / SARB42): rlmF (Q5PG24)
- Salmonella paratyphi B (strain ATCC BAA-1250 / SPB7): rlmF (A9MSU1)
- Salmonella schwarzengrund (strain CVM19633): rlmF (B4TQW9)
- Salmonella typhimurium (strain LT2 / SGSC1412 / ATCC 700720): rlmF (Q8ZQN4)
- Serratia proteamaculans (strain 568): rlmF (A8GBT4)
- Shewanella amazonensis (strain ATCC BAA-1098 / SB2B): rlmF (A1SBR7)
- Shewanella baltica (strain OS155 / ATCC BAA-1091): rlmF (A3DAC9)
- Shewanella baltica (strain OS185): rlmF (A6WHK9)
- Shewanella baltica (strain OS195): rlmF (A9KVB0)
- Shewanella baltica (strain OS223): rlmF (B8E3W0)
- Shewanella denitrificans (strain OS217 / ATCC BAA-1090 / DSM 15013): rlmF (Q12T32)
- Shewanella frigidimarina (strain NCIMB 400): rlmF (Q08A02)
- Shewanella halifaxensis (strain HAW-EB4): rlmF (B0TM80)
- Shewanella loihica (strain ATCC BAA-1088 / PV-4): rlmF (A3QJF9)
- Shewanella oneidensis (strain ATCC 700550 / JCM 31522 / CIP 106686 / LMG 19005 / NCIMB 14063 / MR-1): rlmF (Q8EKF9)
- Shewanella pealeana (strain ATCC 700345 / ANG-SQ1): rlmF (A8HA69)
- Shewanella putrefaciens (strain CN-32 / ATCC BAA-453): rlmF (A4Y1N1)
- Shewanella sediminis (strain HAW-EB3): rlmF (A8G1Q8)
- Shewanella sp. (strain ANA-3): rlmF (A0KRF2)
- Shewanella sp. (strain MR-4): rlmF (Q0HP08)
- Shewanella sp. (strain MR-7): rlmF (Q0I0H7)
- Shewanella sp. (strain W3-18-1): rlmF (A1RQ03)
- Shewanella woodyi (strain ATCC 51908 / MS32): rlmF (B1KP42)
- Shigella boydii serotype 18 (strain CDC 3083-94 / BS512): rlmF (B2TVC2)
- Shigella boydii serotype 4 (strain Sb227): rlmF (Q323Y7)
- Shigella dysenteriae serotype 1 (strain Sd197): rlmF (Q32I85)
- Shigella flexneri: rlmF (Q83LU4)
- Shigella flexneri serotype 5b (strain 8401): rlmF (Q0T6F4)
- Shigella sonnei (strain Ss046): rlmF (Q3Z3X8)
- Stutzerimonas stutzeri (strain A1501) (Pseudomonas stutzeri): rlmF (A4VP05)
- Vibrio campbellii (strain ATCC BAA-1116): rlmF (A7N060)
- Vibrio cholerae serotype O1 (strain ATCC 39315 / El Tor Inaba N16961): rlmF (Q9KRM2)
- Vibrio cholerae serotype O1 (strain ATCC 39541 / Classical Ogawa 395 / O395): rlmF (A5F7R5)
- Vibrio cholerae serotype O1 (strain M66-2): rlmF (C3LMU1)
- Vibrio parahaemolyticus serotype O3:K6 (strain RIMD 2210633): rlmF (Q87Q26)
- Vibrio vulnificus (strain CMCP6): rlmF (Q8D935)
- Vibrio vulnificus (strain YJ016): rlmF (Q7MLD9)
- Yersinia enterocolitica serotype O:8 / biotype 1B (strain NCTC 13174 / 8081): rlmF (A1JU40)
- Yersinia pestis: rlmF (Q7CJ72)
- Yersinia pestis (strain Pestoides F): rlmF (A4TM00)
- Yersinia pestis bv. Antiqua (strain Angola): rlmF (A9R6I2)
- Yersinia pestis bv. Antiqua (strain Antiqua): rlmF (Q1C6E5)
- Yersinia pestis bv. Antiqua (strain Nepal516): rlmF (Q1CHT7)
- Yersinia pseudotuberculosis serotype I (strain IP32953): rlmF (Q669D4)
- Yersinia pseudotuberculosis serotype IB (strain PB1/+): rlmF (B2K7Y6)
- Yersinia pseudotuberculosis serotype O:1b (strain IP 31758): rlmF (A7FGU1)
- Yersinia pseudotuberculosis serotype O:3 (strain YPIII): rlmF (B1JH95)
